Proparacaine Action Pathway
Source: PathBank, through Pathway Commons. Organism: Homo sapiens.
Genes (36): ABCC8, ALG10B, ATP1A1, ATP1A2, ATP1A3, ATP1A4, ATP1B1, ATP1B2, ATP1B3, CACNA1A, CACNA1C, CACNA1G, CACNA1H, CACNA2D2, CACNB1, CHRNA4, CHRNB2, FXYD2, GRIN1, GRIN2A, GRIN3A, KCND2, KCNE2, KCNH2, KCNIP2, KCNQ2, KCNQ3, KCNQ4, KCNQ5, ORAI1, SCN10A, SCN1B, SCN5A, SNTA1, SNTB1, SNTB2
Small molecules (3): calcium(2+); potassium(1+); sodium(1+)
These relations were computed from reaction records, so a cited paper may support only one of the underlying steps.

Binary relations derived from the pathway's reactions:
Each of ABCC8, KCND2, KCNE2, KCNH2, KCNIP2 catalyses a step that precedes the step catalysed by ATP1A1, ATP1A2, ATP1A3, ATP1A4, ATP1B1, ATP1B2, ATP1B3, FXYD2 [PMID 2430951, 2477373, 2559024, 2838329, 8798450, 8918259 and 64 more].
ALG10B catalyses a step that precedes the step catalysed by ATP1A1, ATP1A2, ATP1A3, ATP1A4, ATP1B1, ATP1B2, ATP1B3, FXYD2.
Each of ATP1A1, ATP1A2, ATP1A3, ATP1A4, ATP1B1, ATP1B2, ATP1B3, FXYD2 catalyses a step that precedes the step catalysed by CHRNA4, CHRNB2, SCN10A, SCN1B, SCN5A [PMID 1309946, 1325650, 2430951, 2477373, 2559024, 2838329 and 51 more]; SNTA1, SNTB1, SNTB2.
Each of CHRNA4, CHRNB2 catalyses a step that precedes the step catalysed by ATP1A1, ATP1A2, ATP1A3, ATP1A4, ATP1B1, ATP1B2, ATP1B3, FXYD2 [PMID 1309946, 1325650, 2430951, 2477373, 2559024, 2838329 and 51 more].
Each of ABCC8, KCND2, KCNE2, KCNH2, KCNIP2 controls transport of the chemical potassium(1+) [PMID 9023774, 9230439, 9452476, 9831708, 10025409, 10219239 and 51 more].
ALG10B controls transport of the chemical potassium(1+).
Each of CACNA1A, CACNB1, GRIN1, GRIN2A, ORAI1 controls transport of the chemical calcium(2+) [PMID 1309948, 2457808, 2844759, 5961668, 6218823, 8107964 and 49 more].
Each of CACNA1C, CACNA2D2 controls transport of the chemical calcium(2+) [PMID 1309948, 2457808, 2844759, 5961668, 6218823, 7641683 and 63 more].
Each of CACNA1G, CACNA1H, GRIN3A, KCNQ2, KCNQ3, KCNQ4, KCNQ5 controls transport of the chemical calcium(2+).
Each of CHRNA4, CHRNB2 controls transport of the chemical sodium(1+) [PMID 1309946, 1325650, 7720699, 8626462, 8987816, 9037075 and 38 more]; potassium(1+); calcium(2+) [PMID 1309948, 2457808, 2844759, 5961668, 6218823, 8107964 and 49 more].
Each of SCN10A, SCN1B, SCN5A controls transport of the chemical sodium(1+) [PMID 1309946, 1325650, 7720699, 8626462, 8987816, 9037075 and 38 more].
Each of SNTA1, SNTB1, SNTB2 controls transport of the chemical sodium(1+).
Found in complexes with one another: ATP1A1, ATP1A2, ATP1A3, ATP1A4, ATP1B1, ATP1B2, ATP1B3, FXYD2 [PMID 14681455, 18075585, 19542013, 21228272, 25772291, 35803952 and 1 more].
Found in complexes with one another: CACNA1A, CACNA2D2, CACNB1.
Found in complexes with one another: GRIN1, GRIN2A, GRIN3A [PMID 14681455, 18184566, 19793963, 22246434, 24386575, 25556790 and 1 more].
Found in complexes with one another: CHRNA4, CHRNB2 [PMID 12202488].
Found in complexes with one another: KCND2, KCNIP2 [PMID 11747815, 14681455].
Found in complexes with one another: SCN10A, SCN1B.